8-Carboxy-8-demethylriboflavin 5'-phosphate
KEGG compound C21804
Also called: 8-Demethyl-8-carboxyriboflavin 5'-phosphate

Properties
Formula: C17H19N4O11P
Exact mass: 486.0788
Mol weight: 486.33

Reactions
8-Demethyl-8-formylriboflavin 5'-phosphate + H2O + Acceptor <=> 8-Carboxy-8-demethylriboflavin 5'-phosphate + Reduced acceptor (R11962, EC 2.6.1.114)
L-Glutamate + 8-Carboxy-8-demethylriboflavin 5'-phosphate + H2O + 2 Acceptor <=> 2-Oxoglutarate + 8-Amino-8-demethylriboflavin 5'-phosphate + CO2 + 2 Reduced acceptor (R11963, EC 2.6.1.114)

Pathways
Biosynthesis of various antibiotics (map00998)
Metabolic pathways (map01100)
Biosynthesis of secondary metabolites (map01110)

Modules
Roseoflavin biosynthesis, FMN => roseoflavin (M00890)
